Glycan: (Gal)5 (Glc)1 (GlcNAc)5 (Man)3
KEGG glycan G03768

## Properties
- Mass: 2493.3
- Composition: (Gal)5 (Glc)1 (GlcNAc)5 (Man)3

## Cross-references
- CCSD
- GlyTouCan: G57317NS
- JCGGDB: JCGG-STR010437
